Pulegone (cpd06783) in ModelSEED biochemistry

formula C10H16O, charge 0, mass 152.0; SMILES CC(C)=C1CC[C@@H](C)CC1=O; InChIKey NZGWDASTMWDZIW-MRVPVSSYSA-N

Synonyms: (+)-(R)-Pulegone; (+)-Pulegone; (+)-pulegone; (1R)-(+)-p-Menth-4(8)-en-3-one; (5R)-2-isopropylidene-5-methylcyclohexanone; (5R)-5-methyl-2-(propan-2-ylidene)cyclohexan-1-one; (R)-pulegone; 1beta-p-menth-4(8)-en-3-one

KEGG C09893; MetaCyc CPD-4942; ChEBI 35596

Formed in:
- (+)-cis-Isopulegone => Pulegone (rxn04280)
- l-Menthone => 2 H+ + Pulegone (rxn04281, EC 1.3.1.81)
- (+)-Isomenthone => 2 H+ + Pulegone (rxn04282, EC 1.3.1.81)
- NADP + H+ + (+)-cis-Isopulegone <=> NADPH + Pulegone (rxn24056)
Consumed in:
- NADPH + O2 + H+ + Pulegone => 2 H2O + NADP + (+)-Menthofuran (rxn14129, EC 1.14.13.104)
- 2 NADPH + O2 + Pulegone => 2 H2O + 2 NADP + (+)-Menthofuran (rxn28306)
- NADPH + H+ + Pulegone <=> NADP + l-Menthone (rxn39715)
- NADPH + H+ + Pulegone <=> NADP + (+)-Isomenthone (rxn39716, EC 1.3.1.81)
- O2 + Pulegone + Reduced flavin <=> 2 H2O + H+ + Flavin + (+)-Menthofuran (rxn44698, EC 1.14.14.143)
- O2 + Pulegone + reduced [NADPH--hemoprotein reductase] <=> 2 H2O + H+ + (+)-Menthofuran + oxidized [NADPH--hemoprotein reductase] (rxn49693)